Caption: Proposed DIP biosynthetic pathway. Glucose-6-phosphate is converted to I-1-P (step 1), some of which is hydrolyzed to myo-inositol (step 2), and I-1-P is activated to CDP-I (step 3) for a final reaction in which CDP-I is coupled to myo-inositol (step 4), generating DIP and CMP.
Paper: Cloning and Expression of the Inositol Monophosphatase Gene from Methanococcus jannaschii and Characterization  of the Enzyme. Liangjing Chen, et al. Appl Environ Microbiol. 1998 Jul;64(7):2609-2615. PMC106433, F1
Pathway figure: Proposed DIP biosynthetic pathway
